Glyphosate degradation pathway (EAWAG Biocatalysis/Biodegradation Database)

This pathway was started by Robyn Wiersema and completed by Michael Burns and Doug Hershberger, University of Minnesota.
Glyphosate, also known by the trade name Roundup, is a broad-spectrum herbicide widely used in the United States and elsewhere. It is moderately biodegradable, largely due to soil microorganisms. It is representative of a broad class of compounds, known as phosphonic acids, which contain a direct carbon-to-phosphorus (C-P) bond. Although the C-P bond is chemically very stable, many bacteria, even enteric bacteria such as Escherichia coli, have the ability to enzymatically cleave the bond to liberate inorganic phosphate.
In almost all studies of glyphosate metabolism it was the sole source of phosphorous, however the organisms investigated were not capable of using it as a source of carbon or nitrogen. Because the pathway utilizing the intermediate aminomethylphosphonic acid (AMPA) (pathway shown on the right below) has been found in organisms archived prior to the introduction of glyphosate, it has been postulated that the ability to degrade glyphosate is naturally present in the environment (Kertesz et al, 1994). However, the prevalence of the sarcosine intermediate pathway (shown on the left below) in isolates from glyphosate enriched sources (Dick and Quinn, 1995) suggests that this pathway is selected for in these environments, possibly because the pathway is more favorable to the organisms.
Glyphosate kills plants and bacteria by inhibiting the bacterial and plant enzyme enolpyruvylshikimate-phosphate synthase (EPSPS). Monsanto has developed a way to introduce a bacterial gene for a glyphosate-resistant EPSPS into plants, so that glyphosate can be used for weed control on otherwise glyphosate-susceptible crops.
Organisms known to start this pathway: Agrobacterium radiobacter; Arthrobacter atrocyaneus; Enterobacter aerogenes; Flavobacterium sp..

Reactions in order from the starting compound:
1. Glyphosate ([O-]C(=O)CNCP([O-])([O-])=O) + H2O => Sarcosine (CNCC([O-])=O) + Pi; catalysed by C-P lyase (EC 4.99.1.-); rule bt0147: Alkylphosphonate to R-CH3 + Phosphate; reference: Wackett LP, Shames SL, Venditti CP, Walsh CT. J Bacteriol (1987) 169(2): 710-7.
2. Glyphosate ([O-]C(=O)CNCP([O-])([O-])=O) + OH- => Glyoxylate ([O-]C(=O)C=O) + Aminomethylphosphonic acid (AMPA) (NCP([O-])([O-])=O) + H+ + 2e-; catalysed by glyphosate dehydrogenase (EC 1.5.-.-); rule bt0063: secondary Amine to Amine + Aldehyde or Ketone; reference: Obojska A, Ternan NG, Lejczak B, Kafarski P, McMullan G. Appl Environ Microbiol (2002) 68(4): 2081-4.
3. Aminomethylphosphonic acid (AMPA) (NCP([O-])([O-])=O) + H2O => Methylamine (CN) + Pi; catalysed by C-P lyase (EC 4.99.1.-); rule bt0147: Alkylphosphonate to R-CH3 + Phosphate; reference: Kertesz MA, Cook AM, Leisinger T. FEMS Microbiol Rev (1994) 15(2-3): 195-215.
4. Methylamine (CN) + H2O + amicyanin => Formaldehyde (C=O) + NH3 + reduced amicyanin; catalysed by methylamine dehydrogenase (EC 1.4.9.1); rule bt0063: primary Amine to Aldehyde or Ketone; reference: Chen L, Durley R, Poliks BJ, Hamada K, Chen Z, Mathews FS, Davidson VL, Satow Y, Huizinga E, Vellieux FM, et al.. Biochemistry (1992) 31(21): 4959-64.

Text map:
           Glyphosate                       Glyphosate
    Arthrobacter atrocyaneus    Geobacillus caldoxylosilyticus T20
     Enterobacter aerogenes             Flavobacterium sp.
               |                                |
               |                                |
               | C-P lyase                      | glyphosate
               |                                | dehydrogenase
               |                                |
               v                                v
           Sarcosine                          AMPA
               |                                |
               |                                |
               |                                | C-P lyase
               |                                |
               |                                |
               v                                v
         Intermediary                      Methylamine  <-----from the Carbofuran Pathway and Carbaryl Pathway
          Metabolism                            |
            (KEGG)                              |
                                                | methylamine
                                                | dehydrogenase
                                                |
                                                v
                                           Formaldehyde
                                                |
                                                |
                                                |
                                                |
                                                |
                                                v
                                       C1 Metabolic Cycle